Pathway figure: Xanthomonas campestris FabH is required for branched-chain fatty acid and DSF-family quorum sensing signal biosynthesis
Paper: Xanthomonas campestris FabH is required for branched-chain fatty acid and DSF-family quorum sensing signal biosynthesis. Yong-Hong Yu, et al. Sci Rep. 2016;6:32811. PMC5011732, Figure 7
Automatic matches of the figure's words to Homo sapiens gene names (unchecked): MCAT, MFAP1

Caption: (A) The fatty acid and DSF family signal biosynthetic pathway in the Xcc strain. Abbreviations: Acc, acetyl-CoA carboxylase; FabD, malonyl-CoA ACP transacylase; FabH, 3-ketoacyl-ACP synthase III; FabG, 3-ketoacyl-ACP reductase; FabZ/A, 3-hydroxyacyl-ACP dehydratase; FabB/F, 3-ketoacyl-ACP synthase I/II; FabV, enoyl-ACP reductase; and, RpfF, acyl-ACP thioesterase/dehydratase. (B) Proposed model for interplay of RpfF, RpfB, and FabH in Xcc. The reactions catalyzed by RpfF, RpfB, and FabH are shown on the top of the figure. The interplay of RpfF, RpfB, and FabH are shown on the bottom of the figure.
